Transport Outer Membrane Porin in Escherichia coli BL21(DE3)
Subsystem of iB21_1397, a genome-scale metabolic model of Escherichia coli BL21(DE3). It holds 18 reactions and 4 genes.

1. Salicin transport transport via diffusion extracellular to periplasm
   Salicin [extracellular space] <-> Salicin [periplasm]
   Genes: phoE [B21_00241] or ompF [B21_00940] or ompN [B21_01360] or ompC
   MetaNetX MNXR104264

2. 3 Phospho D glycerate transport via diffusion extracellular to periplasm
   3-Phospho-D-glycerate [extracellular space] <-> 3-Phospho-D-glycerate [periplasm]
   Genes: phoE [B21_00241] or ompN [B21_01360] or ompC
   MetaNetX MNXR94974

3. Citrate transport via diffusion extracellular to periplasm
   Isocitrate [extracellular space] <-> Isocitrate [periplasm]
   Genes: phoE [B21_00241] or ompN [B21_01360] or ompC
   MetaNetX MNXR100788

4. L cystine transport via diffusion extracellular to periplasm
   L Cystine [extracellular space] <-> L Cystine [periplasm]
   Genes: phoE [B21_00241] or ompN [B21_01360] or ompC
   MetaNetX MNXR97004

5. Oxaloacetate transport via diffusion extracellular to periplasm, EC 5.3.2.2
   Oxaloacetate [extracellular space] <-> Oxaloacetate [periplasm]
   Genes: ompN [B21_01360] or phoE [B21_00241] or ompC
   MetaNetX MNXR102100

6. Tetrathionate transport via diffusion extracellular to periplasm
   Tetrathionate [extracellular space] <-> Tetrathionate [periplasm]
   Genes: phoE [B21_00241] or ompN [B21_01360] or ompC
   MetaNetX MNXR104796

7. Salmochelin SX via diffusion extracellular to periplasm
   Salmochelin-SX [extracellular space] <-> Salmochelin-SX [periplasm]
   Genes: phoE [B21_00241] or ompN [B21_01360] or ompC
   MetaNetX MNXR104262

8. D Tagatose transport via diffusion extracellular to periplasm
   D-Tagatose [extracellular space] <-> D-Tagatose [periplasm]
   Genes: phoE [B21_00241] or ompN [B21_01360] or ompC
   MetaNetX MNXR104707

9. Cisaconitat transport via diffusion extracellular to periplasm
   Cis-Aconitate [extracellular space] <-> Cis-Aconitate [periplasm]
   Genes: phoE [B21_00241] or ompN [B21_01360] or ompC
   MetaNetX MNXR95381

10. D Glycerate 2 phosphate transport via diffusion extracellular to periplasm
   D-Glycerate 2-phosphate [extracellular space] <-> D-Glycerate 2-phosphate [periplasm]
   Genes: phoE [B21_00241] or ompN [B21_01360] or ompC
   MetaNetX MNXR94826

11. Aminoimidazole riboside transport via diffusion extracellular to periplasm
   Aminoimidazole-riboside [extracellular space] <-> Aminoimidazole-riboside [periplasm]
   Genes: phoE [B21_00241] or ompN [B21_01360] or ompC
   MetaNetX MNXR95648

12. Formamide transport via diffusion extracellular to periplasm
   Formamide [extracellular space] <-> Formamide [periplasm]
   Genes: phoE [B21_00241] or ompN [B21_01360] or ompC
   MetaNetX MNXR99611

13. Deoxyribose transport via diffusion extracellular to periplasm
   Deoxyribose [extracellular space] <-> Deoxyribose [periplasm]
   Genes: phoE [B21_00241] or ompN [B21_01360] or ompC
   MetaNetX MNXR97783

14. AEP transport via diffusion extracellular to periplasm
   2-Aminoethylphosphonate [extracellular space] <-> 2-Aminoethylphosphonate [periplasm]
   Genes: phoE [B21_00241] or ompN [B21_01360] or ompC
   MetaNetX MNXR95499

15. Cellobiose transport transport via diffusion extracellular to periplasm
   Cellobiose [extracellular space] <-> Cellobiose [periplasm]
   Genes: phoE [B21_00241] or ompF [B21_00940] or ompN [B21_01360] or ompC
   MetaNetX MNXR96760

16. Raffinose transport transport via diffusion extracellular to periplasm
   Raffinose [extracellular space] <-> Raffinose [periplasm]
   Genes: phoE [B21_00241] or ompF [B21_00940] or ompN [B21_01360] or ompC
   MetaNetX MNXR103418

17. 3 hydroxyphenylacetic acid transport via diffusion extracellular to periplasm
   3 Hydroxyphenylacetic acid [extracellular space] <-> 3 Hydroxyphenylacetic acid [periplasm]
   Genes: phoE [B21_00241] or ompF [B21_00940] or ompN [B21_01360] or ompC
   MetaNetX MNXR94986

18. D Galactosamine transport transport via diffusion extracellular to periplasm
   D Galactosamine [extracellular space] <-> D Galactosamine [periplasm]
   Genes: phoE [B21_00241] or ompF [B21_00940] or ompN [B21_01360] or ompC
   MetaNetX MNXR99933

Genes: phoE, ompF, ompN, ompC